MNXR96406: C 22 sterol desaturase NAD

Reaction: NADH + Ergosta 5 7 24 28 trienol + O2 = ergosta-5,7,22,24(28)-tetraen-3beta-ol + NAD(+) + 2 H2O
Not balanced or not checked.

The same reaction in each source database:
- BiGG C22STDSx (C 22 sterol desaturase NAD): 2 H2O H2O + Nicotinamide adenine dinucleotide + Ergosta 5 7 22 24  28  tetraen 3beta ol C28H42O = H+ + Nicotinamide adenine dinucleotide - reduced + O2 O2 + Ergosta 5 7 24 28  trienol C28H44O
